Organism: Homo sapiens

Regulation collected from pathway and interaction resources:
- Signalling regulators without a cited paper, each activates [this gene product]: FGF7 [Wang]
- ESR1 (Estrogen receptor) induces transcription of [this gene product] [ExTRI, PAZAR, TRRUST, DoRothEA confidence A; PMID 19652226, 24304549]
- AR (Androgen receptor) regulates transcription of [this gene product] [HTRIdb; PMID 20610535]
- CEBPB (CCAAT/enhancer-binding protein beta) induces transcription of [this gene product] [ExTRI, GEREDB, TRRUST, DoRothEA confidence D; PMID 19652226]
- NCOA3 (Nuclear receptor coactivator 3) induces transcription of [this gene product] [ExTRI, TRRUST, DoRothEA confidence D; PMID 24304549]
- SOX2 (Transcription factor SOX-2) represses transcription of [this gene product] [TRRUST, DoRothEA confidence D; PMID 21304604]
- SP1 (Transcription factor Sp1) induces transcription of [this gene product] [ExTRI, GEREDB, TRRUST, DoRothEA confidence D; PMID 19652226]

Intercellular roles and location: ecm, extracellular, ligand, secreted

Target: PLAC1
Identifier: Q9HBJ0
Protein name: Placenta-specific protein 1